An enzyme

Reaction:
  a steryl ester + H2O = a sterol + a fatty acid

Reactions in KEGG:
  Cholesterol ester + H2O <=> Cholesterol + Fatty acid (R01462)
  Steryl ester + H2O <=> Sterol + Fatty acid (R02115)

Substrates:
  steryl ester; H2O

Products:
  sterol; fatty acid

Pathways:
  Steroid biosynthesis (map00100)

Name of this enzyme: sterol esterase
EC 3.1.1.13
Class: Hydrolases > Acting on ester bonds > Carboxylic-ester hydrolases
Systematic name: steryl-ester acylhydrolase
Also called: cholesterol esterase; cholesteryl ester synthase; triterpenol esterase; cholesteryl esterase; cholesteryl ester hydrolase; sterol ester hydrolase; cholesterol ester hydrolase; cholesterase; acylcholesterol lipase

Comment:
  A group of enzymes of broad specificity, acting on esters of sterols and long-chain fatty acids, that may also bring about the esterification of sterols. Activated by bile salts.

Orthologs:
  bile salt-stimulated lipase (CEL, K12298): human CEL
  TAG lipase / steryl ester hydrolase / phospholipase A2 / LPA acyltransferase (TGL4, K14674): budding yeast TGL4, TGL5; Arabidopsis SDP1-LIKE, SDP1
  lysosomal acid lipase/cholesteryl ester hydrolase (LIPA, K01052): human LIPA; budding yeast TGL1; Arabidopsis LIP1

History:
  EC 3.1.1.13 created 1961, modified 1990

References:
  Hyun J et al. Purification and properties of pancreatic juice cholesterol esterase. J Biol Chem 244:1937-45 (1969) PMID:5780846
  Okawa Y and Yamaguchi T. Studies on sterol-ester hydrolase from Fusarium oxysporum. I. Partial purification and properties. J Biochem (Tokyo) 81:1209-15 (1977) PMID:19426
  Vahouny GV and Treadwell CR. Enzymatic synthesis and hydrolysis of cholesterol esters. Methods Biochem Anal 16:219-72 (1968) PMID:4877146
  Warnaar F. Triterpene ester synthesis in latex of Euphorbia species. Phytochemistry 26:2715-2721 (1987)
